References for The Pro-apoptotic Bcl-2-Family Protein Bim (Bim) Family (TC 8.A.69)
============================================================

Frank, D.O., J. Dengjel, F. Wilfling, V. Kozjak-Pavlovic, G. Häcker, and A. Weber. (2015). The pro-apoptotic BH3-only protein Bim interacts with components of the translocase of the outer mitochondrial membrane (TOM). PLoS One 10: e0123341.
Fukazawa, H., K. Noguchi, A. Masumi, Y. Murakami, and Y. Uehara. (2004). BimEL is an important determinant for induction of anoikis sensitivity by mitogen-activated protein/extracellular signal-regulated kinase kinase inhibitors. Mol Cancer Ther 3: 1281-1288.
Marani, M., T. Tenev, D. Hancock, J. Downward, and N.R. Lemoine. (2002). Identification of novel isoforms of the BH3 domain protein Bim which directly activate Bax to trigger apoptosis. Mol. Cell Biol. 22: 3577-3589.
O'Connor, L., A. Strasser, L.A. O'Reilly, G. Hausmann, J.M. Adams, S. Cory, and D.C. Huang. (1998). Bim: a novel member of the Bcl-2 family that promotes apoptosis. EMBO. J. 17: 384-395.